Pathway: L-histidine biosynthesis
Organism: Corynebacterium diphtheriae (strain ATCC 700971 / NCTC 13129 / Biotype gravis)

Class: Amino-acid biosynthesis

Sub-pathway: L-histidine from 5-phospho-alpha-D-ribose 1-diphosphate
Step 1 of 9: ATP phosphoribosyltransferase, gene hisG (DIP1256), UniProt P60803, EC 2.4.2.17
  1-(5-phospho-beta-D-ribosyl)-ATP + diphosphate = 5-phospho-alpha-D-ribose 1-diphosphate + ATP [RHEA:18473]
  Cofactors: Mg(2+)
  Regulation: Feedback inhibited by histidine.
  Location: Cytoplasm
  Function: Catalyzes the condensation of ATP and 5-phosphoribose 1-diphosphate to form N'-(5'-phosphoribosyl)-ATP (PR-ATP). Has a crucial role in the pathway because the rate of histidine biosynthesis seems to be controlled primarily by regulation of HisG enzymatic activity.
  Evidence for the pathway: by sequence model
Step 2 of 9: Phosphoribosyl-ATP pyrophosphatase, gene hisE (DIP1257), UniProt P60535, EC 3.6.1.31
  1-(5-phospho-beta-D-ribosyl)-ATP + H2O = 1-(5-phospho-beta-D-ribosyl)-5'-AMP + diphosphate + H(+) [RHEA:22828]
  Location: Cytoplasm
  Evidence for the pathway: by sequence model
Step 3 of 9: Phosphoribosyl-AMP cyclohydrolase, gene hisI (DIP1557), UniProt P60541, EC 3.5.4.19
  1-(5-phospho-beta-D-ribosyl)-5'-AMP + H2O = 1-(5-phospho-beta-D-ribosyl)-5-[(5-phospho-beta-D-ribosylamino)methylideneamino]imidazole-4-carboxamide [RHEA:20049]
  Cofactors: Mg(2+), Zn(2+)
  Location: Cytoplasm
  Function: Catalyzes the hydrolysis of the adenine ring of phosphoribosyl-AMP.
  Evidence for the pathway: by sequence model
Step 4 of 9: 1-(5-phosphoribosyl)-5-[(5-phosphoribosylamino)methylideneamino] imidazole-4-carboxamide isomerase, gene hisA (DIP1560), UniProt P60580, EC 5.3.1.16
  1-(5-phospho-beta-D-ribosyl)-5-[(5-phospho-beta-D-ribosylamino)methylideneamino]imidazole-4-carboxamide = 5-[(5-phospho-1-deoxy-D-ribulos-1-ylimino)methylamino]-1-(5-phospho-beta-D-ribosyl)imidazole-4-carboxamide [RHEA:15469]
  Location: Cytoplasm
  Evidence for the pathway: by sequence model
Step 5 of 9: Imidazole glycerol phosphate synthase subunit HisF, gene hisF (DIP1558), UniProt P60714, EC 4.3.2.10
  5-[(5-phospho-1-deoxy-D-ribulos-1-ylimino)methylamino]-1-(5-phospho-beta-D-ribosyl)imidazole-4-carboxamide + L-glutamine = D-erythro-1-(imidazol-4-yl)glycerol 3-phosphate + 5-amino-1-(5-phospho-beta-D-ribosyl)imidazole-4-carboxamide + L-glutamate + H(+) [RHEA:24793]
  Location: Cytoplasm
  Evidence for the pathway: by sequence model
Step 5 of 9: Imidazole glycerol phosphate synthase subunit HisH, gene hisH (DIP1561), UniProt P60598, EC 4.3.2.10, 3.5.1.2
  5-[(5-phospho-1-deoxy-D-ribulos-1-ylimino)methylamino]-1-(5-phospho-beta-D-ribosyl)imidazole-4-carboxamide + L-glutamine = D-erythro-1-(imidazol-4-yl)glycerol 3-phosphate + 5-amino-1-(5-phospho-beta-D-ribosyl)imidazole-4-carboxamide + L-glutamate + H(+) [RHEA:24793]
  L-glutamine + H2O = L-glutamate + NH4(+) [RHEA:15889]
  Location: Cytoplasm
  Evidence for the pathway: by sequence model
Step 6 of 9: Imidazoleglycerol-phosphate dehydratase, gene hisB (DIP1564), UniProt P60884, EC 4.2.1.19
  D-erythro-1-(imidazol-4-yl)glycerol 3-phosphate = 3-(imidazol-4-yl)-2-oxopropyl phosphate + H2O [RHEA:11040]
  Location: Cytoplasm
  Evidence for the pathway: by sequence model
Step 7 of 9: Histidinol-phosphate aminotransferase, gene hisC (DIP1565), UniProt P60999, EC 2.6.1.9
  L-histidinol phosphate + 2-oxoglutarate = 3-(imidazol-4-yl)-2-oxopropyl phosphate + L-glutamate [RHEA:23744]
  Cofactors: pyridoxal 5'-phosphate
  Evidence for the pathway: by sequence model
Step 9 of 9: Histidinol dehydrogenase, gene hisD (DIP1566), UniProt P60858, EC 1.1.1.23
  L-histidinol + 2 NAD(+) + H2O = L-histidine + 2 NADH + 3 H(+) [RHEA:20641]
  Cofactors: Zn(2+)
  Evidence for the pathway: by sequence model
